Kuznetsov1994 - Nonlinear dynamics of immunogenic tumors (BioModels BIOMD0000000762)

Publication: PMID 8186756
Annotated as: GO:0002424

This mathematical model describes the response of cytotoxic T lymphocytes to the growth of an immunogenic tumor, with the inclusion on a number of in vivo phenomena, such as the immunostimulation of tumor growth, evasion of immune function by the tumor, and the formation of a tumor "dormant state". Specifically, this model is used to describe the kinetics of growth and regression of the B-cell lymphoma BCL1 in the spleen of mice.

Compartments: compartment (size 1) NCIT:C94498

Species
- Effector Cells: symbol E; initial 320000; CL:0000911
- Tumor Cells: symbol T; initial 5e+06; NCIT:C12922

Reactions
1. EC_Passive_Accumulation: (nothing) => Effector Cells
   rate = compartment * Constant_flux__irreversible(s)
   GO:0072683
2. EC_Accumulation: (nothing) => Effector Cells
   modifiers: Effector Cells, Tumor Cells (raises the rate)
   rate = compartment * Function_for_EC_Accumulation(p, E, T, g)
   GO:0072683
3. Tumor_Growth: (nothing) => Tumor Cells
   modifier: Tumor Cells
   rate = compartment * Function_for_Tumor_Growth(a, T)
   NCIT:C18081
4. Tumor_Growth_Inhibition: Tumor Cells => (nothing)
   modifier: Tumor Cells
   rate = compartment * Function_for_Tumor_Growth_Inhibition(a, b, T)
   NCIT:C20751
5. Tumor_Killing: Tumor Cells => (nothing)
   modifier: Effector Cells (raises the rate)
   rate = compartment * Function_for_Tumor_Killing(n, E, T)
6. EC_Tumor_Complex_Formation: Effector Cells => (nothing)
   modifier: Tumor Cells (raises the rate)
   rate = compartment * Function_for_EC_Tumor_Complex_Formation(m, E, T)
   GO:0090722
7. EC_Elimination: Effector Cells => (nothing)
   rate = compartment * d * E

Functions
- Constant_flux__irreversible(v) = v
- Function_for_EC_Tumor_Complex_Formation(m, E, T) = m * E * T
- Function_for_Tumor_Growth(a, T) = a * T
- Function_for_Tumor_Killing(n, E, T) = n * E * T
- Function_for_EC_Accumulation(p, E, T, g) = p * E * T / (g + T)
- Function_for_Tumor_Growth_Inhibition(a, b, T) = a * b * T^2

Parameters
p = 0.1245; g = 2.019e+07; m = 3.422e-10; n = 1.101e-07; d = 0.0412; s = 13000; a = 0.18; b = 2e-09